TLR signaling overview: the TLR family can be subdivided into two categories
TLR8: the forgotten relative revindicated. Jorge L Cervantes, et al. Cell Mol Immunol. 2012 Nov;9(6):434-438. PMC3498840, F1

TLR signaling overview: the TLR family can be subdivided into two categories. TLR1, TLR2, TLR4, TLR5 and TLR6 are located primarily on the cell surface. Conversely, TLR3, TLR7, TLR8 and TLR9 are located within intracellular vesicles. Furthermore, TLRs can be found as homo or heterodimers (such as TLR1/2 and TLR2/6). Upon recognition of a PAMP, the TLR changes its conformation and recruits adapter proteins such as TRIF, TRAM, MyD88 and TIRAP. The cell surface TLRs, including the heterodimers TLR1/2 and TLR2/6, recruit MyD88 and TIRAP adaptor proteins to signal the NF-κb pathway to produce NF-κb-mediated cytokines. Additionally, TLR4 uses the TRIF and TRAM proteins to produce type I IFNs through the IRF3 pathway. Of the endosomal TLRs, TLR8 and TLR9 utilize adaptor protein MyD88 to signal through NF-κb and IRF7 pathways. Finally, endosomal TLR3 enlists the TRIF adaptor to create both type I IFNs as well as NF-κb cytokines through IRF3 and NF-κb pathways. The model depicts internalization of an extracellular pathogen, Borrelia burgdorferi (Bb), which is internalized into the phagosome where TLR2 and TLR8 signalling occurs. Phagocytosis of live Bb, induces transcription of IFN-β through IRF-7, a phenomenon entirely dependent on the availability of TLR8, while induction of NF-κb-dependent cytokines is due to a cooperative action of TLR2 and TLR8. IFN, interferon; IRF, IFN regulatory factor; PAMP, pathogen-associated molecular pattern; NF, nuclear factor; TLR, Toll-like receptor.

Text mining of the figure suggests these Homo sapiens genes: TLR4, TLR5, TLR2, TLR6, TLR1, MYD88, TIRAP, TLR3, TLR8, TLR7, TLR9, IRF3, IRF7
